Protein lipoylation via endogenous pathway in Shigella boydii serotype 4 (strain Sb227)

Class: Protein modification

Sub-pathway: protein N(6)-(lipoyl)lysine from octanoyl-[acyl-carrier-protein]
Step 1 of 2: Octanoyltransferase, gene lipB (SBO_0494), UniProt Q324R3, EC 2.3.1.181
  octanoyl-[ACP] + L-lysyl-[protein] = N(6)-octanoyl-L-lysyl-[protein] + holo-[ACP] + H(+) [RHEA:17665]
  Location: Cytoplasm
  Evidence for the pathway: by sequence model
Step 2 of 2: Lipoyl synthase, gene lipA (SBO_0492), UniProt Q324R5, EC 2.8.1.8
  [[Fe-S] cluster scaffold protein carrying a second [4Fe-4S](2+) cluster] + N(6)-octanoyl-L-lysyl-[protein] + 2 oxidized [2Fe-2S]-[ferredoxin] + 2 S-adenosyl-L-methionine + 4 H(+) = [[Fe-S] cluster scaffold protein] + N(6)-[(R)-dihydrolipoyl]-L-lysyl-[protein] + 4 Fe(3+) + 2 hydrogen sulfide + 2 5'-deoxyadenosine + 2 L-methionine + 2 reduced [2Fe-2S]-[ferredoxin] [RHEA:16585]
  Cofactors: [4Fe-4S] cluster
  Location: Cytoplasm
  Function: Catalyzes the radical-mediated insertion of two sulfur atoms into the C-6 and C-8 positions of the octanoyl moiety bound to the lipoyl domains of lipoate-dependent enzymes, thereby converting the octanoylated domains into lipoylated derivatives.
  Evidence for the pathway: by sequence model
